# TRIM2
Organism: Homo sapiens
Identifier: Q9C040
Protein name: Tripartite motif-containing protein 2

Regulation collected from pathway and interaction resources:
UBE2D1 (Ubiquitin-conjugating enzyme E2 D1) activates TRIM2 [HINT, Lit-BM-17, SIGNOR, SPIKE; PMID 21143188, 36481767, 19549727, 18687884]
BIRC6+RPS27A complex activates TRIM2 [SIGNOR; PMID 34199813]
BIRC6+UBA52 complex activates TRIM2 [SIGNOR; PMID 34199813]
BIRC6+UBB complex activates TRIM2 [SIGNOR; PMID 34199813]
BIRC6+UBC complex activates TRIM2 [SIGNOR; PMID 34199813]
MYC (Myc proto-oncogene protein) inhibits TRIM2 [SPIKE; PMID 17093053]
RPS27A+UBE2A complex activates TRIM2 [SIGNOR; PMID 34199813]
RPS27A+UBE2B complex activates TRIM2 [SIGNOR; PMID 34199813]
RPS27A+UBE2C complex activates TRIM2 [SIGNOR; PMID 34199813]
RPS27A+UBE2D1 complex activates TRIM2 [SIGNOR; PMID 34199813]
RPS27A+UBE2D2 complex activates TRIM2 [SIGNOR; PMID 34199813]
RPS27A+UBE2D3 complex activates TRIM2 [SIGNOR; PMID 34199813]
RPS27A+UBE2D4 complex activates TRIM2 [SIGNOR; PMID 34199813]
RPS27A+UBE2E1 complex activates TRIM2 [SIGNOR; PMID 34199813]
RPS27A+UBE2E2 complex activates TRIM2 [SIGNOR; PMID 34199813]
RPS27A+UBE2E3 complex activates TRIM2 [SIGNOR; PMID 34199813]
RPS27A+UBE2G1 complex activates TRIM2 [SIGNOR; PMID 34199813]
RPS27A+UBE2G2 complex activates TRIM2 [SIGNOR; PMID 34199813]
RPS27A+UBE2H complex activates TRIM2 [SIGNOR; PMID 34199813]
RPS27A+UBE2I complex activates TRIM2 [SIGNOR; PMID 34199813]
RPS27A+UBE2J1 complex activates TRIM2 [SIGNOR; PMID 34199813]
RPS27A+UBE2J2 complex activates TRIM2 [SIGNOR; PMID 34199813]
RPS27A+UBE2K complex activates TRIM2 [SIGNOR; PMID 34199813]
RPS27A+UBE2L3 complex activates TRIM2 [SIGNOR; PMID 34199813]
RPS27A+UBE2L5 complex activates TRIM2 [SIGNOR; PMID 34199813]
RPS27A+UBE2L6 complex activates TRIM2 [SIGNOR; PMID 34199813]
RPS27A+UBE2M complex activates TRIM2 [SIGNOR; PMID 34199813]
RPS27A+UBE2N complex activates TRIM2 [SIGNOR; PMID 34199813]
RPS27A+UBE2NL complex activates TRIM2 [SIGNOR; PMID 34199813]
RPS27A+UBE2Q1 complex activates TRIM2 [SIGNOR; PMID 34199813]
RPS27A+UBE2Q2 complex activates TRIM2 [SIGNOR; PMID 34199813]
RPS27A+UBE2R2 complex activates TRIM2 [SIGNOR; PMID 34199813]
RPS27A+UBE2S complex activates TRIM2 [SIGNOR; PMID 34199813]
RPS27A+UBE2T complex activates TRIM2 [SIGNOR; PMID 34199813]
RPS27A+UBE2U complex activates TRIM2 [SIGNOR; PMID 34199813]
RPS27A+UBE2V1 complex activates TRIM2 [SIGNOR; PMID 34199813]
RPS27A+UBE2V2 complex activates TRIM2 [SIGNOR; PMID 34199813]
RPS27A+UBE2W complex activates TRIM2 [SIGNOR; PMID 34199813]
RPS27A+UBE2Z complex activates TRIM2 [SIGNOR; PMID 34199813]
UBA52+UBE2A complex activates TRIM2 [SIGNOR; PMID 34199813]
UBA52+UBE2B complex activates TRIM2 [SIGNOR; PMID 34199813]
UBA52+UBE2C complex activates TRIM2 [SIGNOR; PMID 34199813]
UBA52+UBE2D1 complex activates TRIM2 [SIGNOR; PMID 34199813]
UBA52+UBE2D2 complex activates TRIM2 [SIGNOR; PMID 34199813]
UBA52+UBE2D3 complex activates TRIM2 [SIGNOR; PMID 34199813]
UBA52+UBE2D4 complex activates TRIM2 [SIGNOR; PMID 34199813]
UBA52+UBE2E1 complex activates TRIM2 [SIGNOR; PMID 34199813]
UBA52+UBE2E2 complex activates TRIM2 [SIGNOR; PMID 34199813]
UBA52+UBE2E3 complex activates TRIM2 [SIGNOR; PMID 34199813]
UBA52+UBE2G1 complex activates TRIM2 [SIGNOR; PMID 34199813]
UBA52+UBE2G2 complex activates TRIM2 [SIGNOR; PMID 34199813]
UBA52+UBE2H complex activates TRIM2 [SIGNOR; PMID 34199813]
UBA52+UBE2I complex activates TRIM2 [SIGNOR; PMID 34199813]
UBA52+UBE2J1 complex activates TRIM2 [SIGNOR; PMID 34199813]
UBA52+UBE2J2 complex activates TRIM2 [SIGNOR; PMID 34199813]
UBA52+UBE2K complex activates TRIM2 [SIGNOR; PMID 34199813]
UBA52+UBE2L3 complex activates TRIM2 [SIGNOR; PMID 34199813]
UBA52+UBE2L5 complex activates TRIM2 [SIGNOR; PMID 34199813]
UBA52+UBE2L6 complex activates TRIM2 [SIGNOR; PMID 34199813]
UBA52+UBE2M complex activates TRIM2 [SIGNOR; PMID 34199813]
UBA52+UBE2N complex activates TRIM2 [SIGNOR; PMID 34199813]
UBA52+UBE2NL complex activates TRIM2 [SIGNOR; PMID 34199813]
UBA52+UBE2Q1 complex activates TRIM2 [SIGNOR; PMID 34199813]
UBA52+UBE2Q2 complex activates TRIM2 [SIGNOR; PMID 34199813]
UBA52+UBE2R2 complex activates TRIM2 [SIGNOR; PMID 34199813]
UBA52+UBE2S complex activates TRIM2 [SIGNOR; PMID 34199813]
UBA52+UBE2T complex activates TRIM2 [SIGNOR; PMID 34199813]
UBA52+UBE2U complex activates TRIM2 [SIGNOR; PMID 34199813]
UBA52+UBE2V1 complex activates TRIM2 [SIGNOR; PMID 34199813]
UBA52+UBE2V2 complex activates TRIM2 [SIGNOR; PMID 34199813]
UBA52+UBE2W complex activates TRIM2 [SIGNOR; PMID 34199813]
UBA52+UBE2Z complex activates TRIM2 [SIGNOR; PMID 34199813]
UBB+UBE2A complex activates TRIM2 [SIGNOR; PMID 34199813]
UBB+UBE2B complex activates TRIM2 [SIGNOR; PMID 34199813]
UBB+UBE2C complex activates TRIM2 [SIGNOR; PMID 34199813]
UBB+UBE2D1 complex activates TRIM2 [SIGNOR; PMID 34199813]
UBB+UBE2D2 complex activates TRIM2 [SIGNOR; PMID 34199813]
UBB+UBE2D3 complex activates TRIM2 [SIGNOR; PMID 34199813]
UBB+UBE2D4 complex activates TRIM2 [SIGNOR; PMID 34199813]
UBB+UBE2E1 complex activates TRIM2 [SIGNOR; PMID 34199813]
UBB+UBE2E2 complex activates TRIM2 [SIGNOR; PMID 34199813]
UBB+UBE2E3 complex activates TRIM2 [SIGNOR; PMID 34199813]
UBB+UBE2G1 complex activates TRIM2 [SIGNOR; PMID 34199813]
UBB+UBE2G2 complex activates TRIM2 [SIGNOR; PMID 34199813]
UBB+UBE2H complex activates TRIM2 [SIGNOR; PMID 34199813]
UBB+UBE2I complex activates TRIM2 [SIGNOR; PMID 34199813]
UBB+UBE2J1 complex activates TRIM2 [SIGNOR; PMID 34199813]
UBB+UBE2J2 complex activates TRIM2 [SIGNOR; PMID 34199813]
UBB+UBE2K complex activates TRIM2 [SIGNOR; PMID 34199813]
UBB+UBE2L3 complex activates TRIM2 [SIGNOR; PMID 34199813]
UBB+UBE2L5 complex activates TRIM2 [SIGNOR; PMID 34199813]
UBB+UBE2L6 complex activates TRIM2 [SIGNOR; PMID 34199813]
UBB+UBE2M complex activates TRIM2 [SIGNOR; PMID 34199813]
UBB+UBE2N complex activates TRIM2 [SIGNOR; PMID 34199813]
UBB+UBE2NL complex activates TRIM2 [SIGNOR; PMID 34199813]
UBB+UBE2Q1 complex activates TRIM2 [SIGNOR; PMID 34199813]
UBB+UBE2Q2 complex activates TRIM2 [SIGNOR; PMID 34199813]
UBB+UBE2R2 complex activates TRIM2 [SIGNOR; PMID 34199813]
UBB+UBE2S complex activates TRIM2 [SIGNOR; PMID 34199813]
UBB+UBE2T complex activates TRIM2 [SIGNOR; PMID 34199813]
UBB+UBE2U complex activates TRIM2 [SIGNOR; PMID 34199813]
UBB+UBE2V1 complex activates TRIM2 [SIGNOR; PMID 34199813]
UBB+UBE2V2 complex activates TRIM2 [SIGNOR; PMID 34199813]
UBB+UBE2W complex activates TRIM2 [SIGNOR; PMID 34199813]
UBB+UBE2Z complex activates TRIM2 [SIGNOR; PMID 34199813]
UBC+UBE2A complex activates TRIM2 [SIGNOR; PMID 34199813]
UBC+UBE2B complex activates TRIM2 [SIGNOR; PMID 34199813]
UBC+UBE2C complex activates TRIM2 [SIGNOR; PMID 34199813]
UBC+UBE2D1 complex activates TRIM2 [SIGNOR; PMID 34199813]
UBC+UBE2D2 complex activates TRIM2 [SIGNOR; PMID 34199813]
UBC+UBE2D3 complex activates TRIM2 [SIGNOR; PMID 34199813]
UBC+UBE2D4 complex activates TRIM2 [SIGNOR; PMID 34199813]
UBC+UBE2E1 complex activates TRIM2 [SIGNOR; PMID 34199813]
UBC+UBE2E2 complex activates TRIM2 [SIGNOR; PMID 34199813]
UBC+UBE2E3 complex activates TRIM2 [SIGNOR; PMID 34199813]
UBC+UBE2G1 complex activates TRIM2 [SIGNOR; PMID 34199813]
UBC+UBE2G2 complex activates TRIM2 [SIGNOR; PMID 34199813]
UBC+UBE2H complex activates TRIM2 [SIGNOR; PMID 34199813]
UBC+UBE2I complex activates TRIM2 [SIGNOR; PMID 34199813]
UBC+UBE2J1 complex activates TRIM2 [SIGNOR; PMID 34199813]
UBC+UBE2J2 complex activates TRIM2 [SIGNOR; PMID 34199813]
UBC+UBE2K complex activates TRIM2 [SIGNOR; PMID 34199813]
UBC+UBE2L3 complex activates TRIM2 [SIGNOR; PMID 34199813]
UBC+UBE2L5 complex activates TRIM2 [SIGNOR; PMID 34199813]
UBC+UBE2L6 complex activates TRIM2 [SIGNOR; PMID 34199813]
UBC+UBE2M complex activates TRIM2 [SIGNOR; PMID 34199813]
UBC+UBE2N complex activates TRIM2 [SIGNOR; PMID 34199813]
UBC+UBE2NL complex activates TRIM2 [SIGNOR; PMID 34199813]
UBC+UBE2Q1 complex activates TRIM2 [SIGNOR; PMID 34199813]
UBC+UBE2Q2 complex activates TRIM2 [SIGNOR; PMID 34199813]
UBC+UBE2R2 complex activates TRIM2 [SIGNOR; PMID 34199813]
UBC+UBE2S complex activates TRIM2 [SIGNOR; PMID 34199813]
UBC+UBE2T complex activates TRIM2 [SIGNOR; PMID 34199813]
UBC+UBE2U complex activates TRIM2 [SIGNOR; PMID 34199813]
UBC+UBE2V1 complex activates TRIM2 [SIGNOR; PMID 34199813]
UBC+UBE2V2 complex activates TRIM2 [SIGNOR; PMID 34199813]
UBC+UBE2W complex activates TRIM2 [SIGNOR; PMID 34199813]
UBC+UBE2Z complex activates TRIM2 [SIGNOR; PMID 34199813]
AR (Androgen receptor) regulates transcription of TRIM2 [HTRIdb; PMID 20610535]
FOXP3 (Forkhead box protein P3) regulates transcription of TRIM2 [HTRIdb; PMID 20554955]
hsa-miR-181c targets the mRNA of TRIM2 [miRTarBase; PMID 21720722, 27933582]
hsa-miR-1-3p targets the mRNA of TRIM2 [miRecords; PMID 15685193]
Binding partners, no direction known: CIB3 [HuRI, IntAct; PMID 25416956, 32296183]; LRRC8E [HINT, HuRI, IntAct; PMID 33961781, 21516116, 32296183]; SIRPA [HPRD, HuRI, SPIKE; PMID 16189514]; TRIM3 [HINT, HuRI, IntAct; PMID 33961781, 28514442, 32296183]; UBAC1 [HuRI, IntAct; PMID 21516116, 25416956, 32296183]; UBE2D2 [HINT, SPIKE; PMID 36481767, 19549727]; UBE2D3 [HINT, SPIKE; PMID 36481767, 19549727]; UBE2D4 [HINT, SPIKE; PMID 36481767, 19549727]; UBE2E1 [HINT, SPIKE; PMID 36481767, 19549727]

Intercellular roles and location: intracellular